2-[(E)-[(3S,4R,5R)-3,4,5,6-tetrahydroxy-2-oxohexylidene]amino]acetate (cpd45992) in ModelSEED biochemistry

formula C8H12NO7, charge -1, mass 234.185; SMILES O=C([O-])C/N=C/C(=O)[C@@H](O)[C@H](O)[C@H](O)CO; InChIKey JXFNPHVOQGJVIO-KCAXARDASA-M

MetaCyc CPD-25242

Formed in:
- O2 + fructoseglycine => H2O2 + H+ + 2-[(E)-[(3S,4R,5R)-3,4,5,6-tetrahydroxy-2-oxohexylidene]amino]acetate (rxn59098)
- Glycine + D-glucosone => H2O + H+ + 2-[(E)-[(3S,4R,5R)-3,4,5,6-tetrahydroxy-2-oxohexylidene]amino]acetate (rxn60119)